Relations of Homo sapiens DTL in PhosphoSitePlus, through Pathway Commons

DTL has its phosphorylation controlled by CDK1 [PMID 23478441, 25154416]; CDK2 [PMID 23478441, 25154416].